2-chlorodibenzo-4-dioxin
Homo sapiens, Comparative Toxicogenomics Database, MeSH C027643

Interactions in context:
- 2-chlorodibenzo-4-dioxin inhibits the reaction [Tetrachlorodibenzodioxin results in increased expression of BCL6 protein] (PMID 25543051)

Effects on cell and tissue processes:
- 2-chlorodibenzo-4-dioxin inhibits the reaction [Tetrachlorodibenzodioxin results in increased negative regulation of B cell activation], in B-Lymphocytes (PMID 25543051)
